carboxyalkyl phosphate

SwissLipids class SLM:000782047.
Parent class: Fatty acids
ChEBI: CHEBI:36952
Lipid structures in the class: 2